Organism: Homo sapiens
Source: CORUM
Cell line: in vitro
Purification: coimmunoprecipitation
Reference: PMID 20200447

Subunits (3):
- SPAST (spastin): Spastin
- ATL1 (atlastin GTPase 1): Atlastin-1
- REEP1 (receptor accessory protein 1): Receptor expression-enhancing protein 1

Complex: SPG3A-SPG4-SPG31 complex
REEP1 interacts with the HSP proteins atlastin-1 and spastin through intramembrane hairpin domains. REEP proteins were required for ER network formation in vitro, and REEP1 also bound microtubules and promoted ER alignment along the microtubule cytoskeleton (PMID:20200447).
Synonyms: REEP1-ATL1-SPAST complex
Functions: endoplasmic reticulum organization; microtubule binding
Disease: Hereditary spastic paraplegias (HSP)
